The Bacterial Gasdermin (B-Gas) Family (TC 1.C.137)

Transporter Classification Database family. Class 1: Channels/Pores; subclass 1.C: Pore-Forming Toxins (Proteins and Peptides). 32 transport systems.

1.C.137.1.1  Gasdermin bGSDM of 259 aas and 1 possible TMS at residue 85. It is the precursor of a pore-forming protein involved in defense against bacteriophages. Expression of gasdermin bGSDM and the neighboring protease gene (Ga0098714_109514) is toxic in E.coli on solid medium (Johnson et al. 2022). Cleavage of this precursor by its dedicated protease releases the active moiety (gasdermin bGSDM, N-terminus), which inserts into membranes, forming pores and triggering cell death.
  Example: Gasdermin bGSDM of Bradyrhizobium tropiciagri
  Substrates: molecule
  Protein: Ga0098714_109513 (P0DV46) - Gasdermin bGSDM - Bradyrhizobium tropiciagri - Cell inner membrane / Multi-pass membrane protein

1.C.137.1.2  Uncharacterized protein of 267 aas and 1 possible TMS near the C-terminus of the protein.
  Example: UP of Ruegeria atlantica
  Substrates: molecule
  Protein: WP_170347652.1 - hypothetical protein - Ruegeria atlantica

1.C.137.1.3  Uncharacterized protein of 272 aas and 1 or 2 moderately hydrophobic TMSs near the C-terminus of the protein.
  Example: UP of Thiococcus pfennigii
  Substrates: molecule
  Protein: WP_200254784.1 - hypothetical protein - Thiococcus pfennigii

1.C.137.1.4  Uncharacterized protein of 271 aas and possible 3 TMSs, one at about residue 90, and two between residues 190 and 225.
  Example: UP of Lysobacter enzymogenes
  Substrates: molecule
  Protein: WP_078997413.1 - hypothetical protein - Lysobacter enzymogenes

1.C.137.1.5  Uncharacterized protein of 267 aas and at least 1 possible TMS between residues 80 and 100, and possibly several less hydrophobic peaks towards the C-terminus of the protein.
  Example: UP of Spirosoma sp. KCTC 72228
  Substrates: molecule
  Protein: WP_182458775.1 - hypothetical protein - Spirosoma sp. KCTC 72228

1.C.137.1.6  Uncharacterized protein of 272 aas with no strongly hydrophobic peaks that could be TMSs.
  Example: UP of Azospirillum picis
  Substrates: molecule
  Protein: WP_209987718.1 - hypothetical protein - Azospirillum picis

1.C.137.1.7  Uncharacterized protein of 267 aas with possibly two TMSs between residues 80 and 120.
  Example: UP of Geobacter sp.
  Substrates: molecule
  Protein: RQW85896.1 - MAG: hypothetical protein EHM79_10715 - Geobacter sp.

1.C.137.1.8  Gasdermin of 268 aas and possibly one TMS at residue 225. The 3-D structure has been determined (PDB# 7N52_A; Johnson et al. 2022).
  Example: Gasdermin of Runella zeae
  Substrates: molecule
  Protein: 7N52_A - A Chain A, Gasdermin - Runella zeae

1.C.137.1.9  Uncharacterized protein of 266 aas and possibly 1 or 2 TMSs.
  Example: UP of Cytophagia bacterium (microbial mat metagenome)
  Substrates: molecule
  Protein: TAG02452.1 - MAG: hypothetical protein EAZ44_07165 - Cytophagia bacterium

1.C.137.1.10  Uncharacterized protein of 350 aas and 1 putative TMS.
  Example: UP of Streptomyces sp. DSM 40750
  Substrates: molecule
  Protein: WP_257568035.1 - hypothetical protein - Streptomyces sp. DSM 40750 - 1 TMS

1.C.137.1.11  Uncharacterized protein of 233 aas and one possible TMS at about residue 80.
  Example: UP of Mangrovivirga sp. M17
  Protein: WP_266055587.1 - hypothetical protein - Mangrovivirga sp. M17

1.C.137.1.12  Uncharacterized protein of 286 aas and possibly 1 or 2 TMSs.
  Example: UP of Methylobacteriaceae
  Protein: WP_012454415 - WP_012454415.1 MULTISPECIES: hypothetical protein - Methylobacteriaceae

1.C.137.1.13  Uncharacterized protein of 233 aas and possibly 3 TMSs, 2 between residues 80 and 130, and one C-terminal.
  Example: UP of Methanomicrobiales archaeon
  Protein: PKL60643.1 - MAG: hypothetical protein CVV33_01640, partial - Methanomicrobiales archaeon HGW-Methanomicrobiales-4

1.C.137.1.14  Uncharacterized protein of 249 aas and possibly as many as 3 mderately hydrophobic TMSs, two between residues 150 and 190, and one more at the C-terminus.
  Example: UP of Candidatus Coatesbacteria bacterium
  Protein: MBD3399911.1 - MAG: hypothetical protein GF399_06225 - Candidatus Coatesbacteria bacterium - 2 TMS

1.C.137.1.15  Uncharacterized protein of 258 aas and possibly 3 TMSs, two near the N-terminus (residues 10 - 50). This protein shows sequence similarity with members of TC subclasses 1, 2, 4, and 5 in family 1.C.137.
  Example: UP of Pinibacter aurantiacus
  Protein: WP_217794899.1 - hypothetical protein - Pinibacter aurantiacus

1.C.137.1.16  Uncharacterized protein of 288 aas and possibly two TMSs, one N-terminal and one at about residue 120.
  Example: UP of Acidobacteriota bacterium (soil metagenome)
  Protein: PWT83212.1 - MAG: hypothetical protein C5B58_06885 - Acidobacteriota bacterium - 1 TMS

1.C.137.2.1  Uncharacterized protein of 263 aas and 1 TMS at the N-terminus of the protein.
  Example: UP of Vibrio campbellii
  Substrates: molecule
  Protein: WP_179136903.1 - hypothetical protein - Vibrio campbellii

1.C.137.2.2  Uncharacterized protein of 252 aas and 1 N-terminal TMS.
  Example: UP of Calditerrivibrio nitroreducens
  Substrates: molecule
  Protein: WP_013450976.1 - hypothetical protein - Calditerrivibrio nitroreducens - 1 TMS

1.C.137.2.3  Uncharacterized protein of 296 aas and 1 N-terminal TMS + two possible TMSs of lesser hydrophobicity.
  Example: UP of Planctomycetota bacterium
  Substrates: molecule
  Protein: MCR4316155.1 - MAG: hypothetical protein NUW37_07395 - Planctomycetota bacterium - 1 TMS

1.C.137.2.4  Uncharacterized protein of 264 aas and possibly 3 TMSs, one N-terminal and two between residues 100 and 145.
  Example: UP of Cyclobacteriaceae bacterium (bioreactor metagenome)
  Protein: MBL7839632.1 - MAG: hypothetical protein JNJ75_05800 - Cyclobacteriaceae bacterium

1.C.137.3.1  Uncharacterized protein of 249 aas and possibly 1 C-terminal TMS.
  Example: UP of Bacteroidetes bacterium
  Substrates: molecule
  Protein: RMG30883.1 - MAG: hypothetical protein D6730_01935 - Bacteroidetes bacterium

1.C.137.3.2  Uncharacterized protein of 276 aas and an unknown number of TMSs.
  Example: UP of Pirellulaceae bacterium (hot springs metagenome)
  Substrates: molecule
  Protein: GIW91739.1 - MAG: hypothetical protein KatS3mg109_2171 - Pirellulaceae bacterium - 1 TMS

1.C.137.3.3  Uncharacterized protein of 276 aas and possibly three moderately hydrophobic TMSs at residues 90, 160 and 230.
  Example: UP of Bacteroidetes bacterium (phycosphere metagenome)
  Substrates: molecule
  Protein: MCR9289834.1 - MAG: hypothetical protein NXI23_20860 - Bacteroidetes bacterium

1.C.137.4.1  Uncharacterized protein of 282 aas and possibly 1 C-terminal TMS.
  Example: UP of Sphingobacteriales bacterium
  Substrates: molecule
  Protein: MBK8471416.1 - MAG: hypothetical protein IPL33_03960 - Sphingobacteriales bacterium

1.C.137.4.2  Uncharacterized protein of 264 aas and possibly 2 TMSs between residues 10 and 50. This protein shows sequence similarity between subfamilies 1 and 3 in family 1.C.137.
  Example: UP of Chitinophagales bacterium
  Protein: MCC7224376.1 - MAG: hypothetical protein IT273_11675 - Chitinophagales bacterium

1.C.137.5.1  Uncharacterized protein of 263 aas and 1 or 2 TMSs.
  Example: UP of Nannocystis sp. SCPEA4
  Substrates: molecule
  Protein: WP_267686278.1 - hypothetical protein - Nannocystis sp. SCPEA4 - 2 TMS

1.C.137.5.2  Uncharacterized protein of 257 aas and possibly 1, 2, or 3 TMSs, one N-terminal and two between residues 75 and 110. This protein shows appreciable sequence similarity with members of TC subfamily 1.C.137.1.
  Example: UP of Gemmataceae bacterium
  Protein: MCI0637628.1 - MAG: hypothetical protein L0Y70_01035 - Gemmataceae bacterium - 2 TMS

1.C.137.5.3  Uncharacterized protein of 216 aas and possibly 1 N-terminal TMS.
  Example: UP of Candidatus Eremiobacteraeota bacterium
  Substrates: molecule
  Protein: MBV8152795.1 - MAG: hypothetical protein JOY98_00120 - Candidatus Eremiobacteraeota bacterium - 1 TMS

1.C.137.5.4  Uncharacterized protein of 272 aas and possibly 1 TMS at about residue 70.
  Example: UP of Pseudomonadota bacterium (soil metagenome)
  Protein: MDQ6684009.1 - MAG: hypothetical protein M3Z16_02675 - Pseudomonadota bacterium

1.C.137.6.1  Uncharacterized protein of 259 aas and possibly 3 TMSs, one N-terminal and two between residues 100 - 140.
  Example: UP of Kribbella monticola
  Protein: WP_157979629.1 - hypothetical protein - Kribbella monticola - 1 TMS

1.C.137.6.2  Uncharacterized protein of 323 aas with possibly 3 TMSs, one N-terminal, one at residue 80 snf one at residue 160.
  Example: UP of Acetobacterium sp.
  Protein: WP_304885223.1 - hypothetical protein - Acetobacterium sp.

1.C.137.6.3  Uncharacterized protein of 250 aas and possibly 3 TMSs in the N-terminal half of the protein.
  Example: UP of Streptomyces sp.
  Protein: WP_030159613.1 - hypothetical protein - Streptomyces sp. NRRL S-244